# aplithianine A
Type: natural product

Targets:
- protein kinase, cAMP-dependent, catalytic, alpha subunit [PRKACA] (inhibitor, inhibition; pIC50 7.1; human; PMID 37843072)
- protein kinase C theta [PRKCQ] (inhibitor, inhibition; pIC50 7.4; human; PMID 37843072)
- Protein kinase G (PKG) 1 [PRKG1] (inhibitor, inhibition; pIC50 8.0; human; PMID 37843072)
- Protein kinase G (PKG) 2 [PRKG2] (inhibitor, inhibition; pIC50 7.5; human; PMID 37843072)
- serine/threonine kinase 39 [STK39] (inhibitor, inhibition; pIC50 7.5; human; PMID 37843072)